MNXR175357: cerebroside-3-sulfate 3-sulfohydrolase

Reaction: sulfate + A-GALACTOSYLCERAMIDE = Sulfatide + H2O
Not balanced or not checked.
Compounds:
- sulfate (MNXM58; chebi:16189), O4S, charge -2, SMILES O=S(=O)([O-])[O-]
- A-GALACTOSYLCERAMIDE (MNXM728862; seedM:cpd22221), C25H46NO8*, charge 0, SMILES [*]C(=O)N[C@@H](CO[C@@H]1O[C@H](CO)[C@H](O)[C@H](O)[C@H]1O)[C@H](O)/C=C/CCCCCCCCCCCCC
- Sulfatide (MNXM727408; keggC:C06125), C25H46NO11S*, charge 0, SMILES [*]C(=O)NC(CO[C@@H]1O[C@H](CO)[C@H](O)[C@H](OS(=O)(=O)O)[C@H]1O)C(O)/C=C/CCCCCCCCCCCCC
- H2O (WATER; mnx:WATER), H2O, charge 0, SMILES [H]O[H]
EC numbers: 3.1.6.8 (cerebroside-sulfatase)

The same reaction in each source database:
- ModelSEED rxn19286 (cerebroside-3-sulfate 3-sulfohydrolase; CEREBROSIDE-SULFATASE-RXN.c; arylsulfatase A; cerebroside sulfate sulfatase; cerebroside-sulfatase): H2O + Sulfatide = Sulfate + H+ + A-GALACTOSYLCERAMIDE
